YJR084W (SGD:S000003844)
GO-CAM causal activity model. Organism: Saccharomyces cerevisiae S288C.

Annotated activities:
- YJR084W has no recorded molecular function [GO_REF:0000015]
- YJR084W acts in mRNA splicing, via spliceosome [PMID 19061648]
- YJR084W acts in cellular response to pheromone (part of conjugation with cellular fusion) [PMID 12446563]
Other statements:
- YJR084W (located in euchromatin) [PMID 21149575]